Pathway figure: Schemes of GA Interaction with phyA and phyB Signal Transduction.(A) The FR light signaling pathway mediated by phyA branches after photoperception
Paper: Overexpression of the Heterotrimeric G-Protein α-Subunit Enhances Phytochrome-Mediated Inhibition of Hypocotyl Elongation in Arabidopsis. Haruko Okamoto, et al. Plant Cell. 2001 Jul;13(7):1639-1652. PMC139542, F10

Caption: Schemes of Gα Interaction with phyA and phyB Signal Transduction.(A) The FR light signaling pathway mediated by phyA branches after photoperception. The heterotrimeric G-protein is involved in the pathway defined by FHY1 but not in the pathway that requires FHY3 and FIN219.(B) phyB mediates R light–dependent hypocotyl regulation and the EODFR response. The heterotrimeric Gα protein is involved in the R light inhibition of hypocotyl elongation but not in the EODFR response.
